A logical model

Compartments: cytosol

Species
- SOX9: symbol S_1; initial 0; levels 0-1. Transcription factor SOX-9 Gene: SOX9 UniProt ID: P48436 Gene ID: 6662
- DKK1: symbol S_2; initial 0; levels 0-1. Dickkopf-related protein 1 Gene: DKK1 UniProt ID: O94907 Gene ID: 22943
- NR5A1: symbol S_3; initial 0; levels 0-1. Steroidogenic factor 1 Gene: NR5A1 UniProt ID: Q13285 Gene ID: 2516
- CBX2: symbol S_4; initial 0; levels 0-1. Chromobox protein homolog 2 Gene: CBX2 UniProt ID: Q14781 Gene ID: 84733
- UGR: symbol S_5; initial 0; levels 0-1. urogenital ridge This node encompasses the following genes: LHX1, LHX9, EMX2, PAX2 and, PAX8
- WNT4: symbol S_6; initial 0; levels 0-1. Protein Wnt-4 Gene: WNT4 UniProt ID: P56705 Gene ID: 54361
- AMH: symbol S_7; initial 0; levels 0-1. Muellerian-inhibiting factor Gene: AMH UniProt ID: P03971 Gene ID: 268
- SRY: symbol S_8; initial 0; levels 0-1. Sex-determining Region Y gene Gene: SRY UniProt ID: Q05066 Gene ID: 6736
- RSPO1: symbol S_9; initial 0; levels 0-1. R-spondin-1 Gene: RSPO1 UniProt ID: Q2MKA7 Gene ID: 284654
- NR0B1: symbol S_10; initial 0; levels 0-1. Nuclear receptor subfamily 0 group B member 1 Gene: NR0B1 UniProt ID: P51843 Gene ID: 190
- FGF9: symbol S_11; initial 0; levels 0-1. Fibroblast growth factor 9 Gene: FGF9 UniProt ID: P31371 Gene ID: 2254
- CTNNB1: symbol S_12; initial 0; levels 0-1. Catenin beta-1 Gene: CTNNB1 UniProt ID: P35222 Gene ID: 1499
- PGD2: symbol S_13; initial 0; levels 0-1. Prostaglandin D₂
- DHH: symbol S_14; initial 0; levels 0-1. Desert hedgehog protein Gene: DHH UniProt ID: O43323 Gene ID: 50846
- GATA4: symbol S_15; initial 0; levels 0-1. Transcription factor GATA-4 Gene: GATA4 UniProt ID: P43694 Gene ID: 2626
- DMRT1: symbol S_16; initial 0; levels 0-1. Doublesex- and mab-3-related transcription factor 1 Gene: DMRT1 UniProt ID: Q9Y5R6 Gene ID: 1761
- WT1pKTS: symbol S_17; initial 0; levels 0-1. Wilms tumor protein +KTS isoform Gene: WT1 UniProt ID: P19544 Gene ID: 7490
- WT1mKTS: symbol S_18; initial 0; levels 0-1. Wilms tumor protein -KTS isoform Gene: WT1 UniProt ID: P19544 Gene ID: 7490
- FOXL2: symbol S_19; initial 0; levels 0-1. Forkhead box protein L2 Gene: FOXL2 UniProt ID: P58012 Gene ID: 668

Logical rules
- SOX9: level 1 if S_15 = 1 and S_8 = 1 and S_3 = 1 and not (S_12 = 1 or S_19 = 1 or S_6 = 1) or S_4 = 1 and S_8 = 1 and not (S_12 = 1 or S_19 = 1 or S_6 = 1) or S_11 = 1 and S_1 = 1 and not (S_12 = 1 or S_19 = 1 or S_6 = 1) or S_13 = 1 and not (S_12 = 1 or S_19 = 1 or S_6 = 1) or S_8 = 1 and not (S_12 = 1 or S_19 = 1 or S_6 = 1); otherwise 0
   inputs: SRY (activates), WNT4 (inhibits), GATA4 (activates), CTNNB1 (inhibits), PGD2 (activates), NR5A1 (activates), CBX2 (activates), SOX9 (activates), FOXL2 (inhibits), FGF9 (activates)
   CBX2 with SRY activates SOX9. FGF9 with SOX9 activates SOX9. CTNNB1, FOXL2, and WNT4 inhibit SOX9. GATA4 with NR5A1 and SRY activates SOX9. PGD2 activates SOX9.
- DKK1: level 1 if S_8 = 1 or S_1 = 1; otherwise 0
   inputs: SRY (activates), SOX9 (activates)
   SOX9 and SRY are predicted activators for DKK1.
- NR5A1: level 1 if S_15 = 1 and not (S_10 = 1 and S_6 = 1) or S_5 = 1 and not (S_10 = 1 and S_6 = 1) or S_4 = 1 and not (S_10 = 1 and S_6 = 1) or S_18 = 1 and not (S_10 = 1 and S_6 = 1); otherwise 0
   inputs: WNT4 (inhibits), GATA4 (activates), WT1mKTS (activates), UGR (activates), CBX2 (activates), NR0B1 (inhibits)
   CBX2 activates NR5A1. NR0B1 with WNT4 inhibits NR5A1. WT1mKTS activates NR5A1. UGR activates NR5A1. GATA4 activates NR5A1.
- CBX2: level 1 if S_5 = 1 and not (S_10 = 1 and S_6 = 1 and S_12 = 1); otherwise 0
   inputs: WNT4 (inhibits), CTNNB1 (inhibits), UGR (activates), NR0B1 (inhibits)
   NR0B1 with CTNNB1 and WNT4 inhibits CBX2. UGR activatesCBX2.
- UGR: level 1 if S_5 = 1 and not (S_3 = 1 or S_6 = 1); otherwise 0
   inputs: WNT4 (inhibits), UGR (activates), NR5A1 (inhibits)
   UGR activates UGR. NR5A1 and WNT4 inhibit UGR.
- WNT4: level 1 if S_15 = 1 and not (S_11 = 1 or S_2 = 1) or S_12 = 1 and not (S_11 = 1 or S_2 = 1) or S_9 = 1 and not (S_11 = 1 or S_2 = 1) or S_10 = 1 and not (S_11 = 1 or S_2 = 1); otherwise 0
   inputs: GATA4 (activates), CTNNB1 (activates), DKK1 (inhibits), FGF9 (inhibits), RSPO1 (activates), NR0B1 (activates)
   GATA4 activates WNT4. NR0B1 activates WNT4. RSPO1 activates WNT4. FGF9 inhibits WNT4. DKK1 inhibits WNT4. CTNNB1 activates WNT4.
- AMH: level 1 if S_1 = 1 and (S_15 = 1 and S_18 = 1 and S_3 = 1 or S_15 = 1 and S_3 = 1) and not (S_10 = 1 and S_12 = 1); otherwise 0
   inputs: GATA4 (activates), CTNNB1 (inhibits), WT1mKTS (activates), NR5A1 (activates), SOX9 (activates), NR0B1 (inhibits)
   SOX9 with GATA4 and NR5A1 or GATA4 and NR5A1 and WT1mKTs activates AMH. NROB1 with CTNNB1 inhibits AMH.
- SRY: level 1 if S_15 = 1 and S_3 = 1 and S_4 = 1 and S_17 = 1 and not (S_12 = 1) or S_8 = 1 and not (S_12 = 1) or S_4 = 1 and S_18 = 1 and S_3 = 1 and not (S_12 = 1) or S_1 = 1 and not (S_12 = 1); otherwise 0
   inputs: SRY (activates), GATA4 (activates), CTNNB1 (inhibits), WT1mKTS (activates), NR5A1 (activates), CBX2 (activates), SOX9 (activates), WT1pKTS (activates)
   SRY activates SRY. CBX2 wtih NR5A1 and WT1mKTS activates SRY. SOX9 activates SRY. GATA4 with CBX2, NRA1, and WT1pKTS activates SRY. CTNNB1 inhibits SRY.
- RSPO1: level 1 if S_6 = 1 and not (S_2 = 1) or S_12 = 1 and not (S_2 = 1); otherwise 0
   inputs: WNT4 (activates), CTNNB1 (activates), DKK1 (inhibits)
   DKK1 inhibits RSPO1. CTNNB1 and WNT4 activate RSPO1.
- NR0B1: level 1 if S_18 = 1 and not (S_3 = 1 and S_1 = 1) or S_6 = 1 and S_12 = 1 and not (S_3 = 1 and S_1 = 1); otherwise 0
   inputs: WNT4 (activates), CTNNB1 (activates), WT1mKTS (activates), NR5A1 (inhibits), SOX9 (inhibits)
   NR5A1 with SOX9 inhibits NR0B1. WT1mKTS activates NR0B1. WNT4 with CTNNB1 activates NR0B1.
- FGF9: level 1 if S_1 = 1 and not (S_6 = 1); otherwise 0
   inputs: WNT4 (inhibits), SOX9 (activates)
   SOX9 activates FGF9. WNT4 inhibits FGF9.
- CTNNB1: level 1 if S_9 = 1 and not (S_8 = 1 or S_1 = 1 and S_7 = 1) or S_6 = 1 and not (S_8 = 1 or S_1 = 1 and S_7 = 1); otherwise 0
   inputs: SRY (inhibits), WNT4 (activates), AMH (inhibits), SOX9 (inhibits), RSPO1 (activates)
   SOX9 with AMH inhibits CTNNB1. RSPO1 and WNT4 activate CTNNB1. AMH is a predicted activator for CTNNB1. SRY inhibits CTNNB1.
- PGD2: level 1 if S_1 = 1; otherwise 0
   inputs: SOX9 (activates)
   SOX9 activates PGD2.
- DHH: level 1 if S_1 = 1; otherwise 0
   inputs: SOX9 (activates)
   SOX9 activates DHH.
- GATA4: level 1 if S_8 = 1 or S_5 = 1 or S_6 = 1 or S_3 = 1; otherwise 0
   inputs: SRY (activates), WNT4 (activates), UGR (activates), NR5A1 (activates)
   WNT4 activates GATA. UGR activates GATA4. SRY activates GATA4. NR5A1 activates GATA4.
- DMRT1: level 1 if S_1 = 1 and not (S_19 = 1) or S_8 = 1 and not (S_19 = 1); otherwise 0
   inputs: SRY (activates), SOX9 (activates), FOXL2 (inhibits)
   SOX9 and SRY are activators for DMRT1. FOXL2 inhibits DMRT1.
- WT1pKTS: level 1 if S_5 = 1 and not (S_6 = 1 and S_12 = 1) or S_15 = 1 and not (S_6 = 1 and S_12 = 1); otherwise 0
   inputs: WNT4 (inhibits), GATA4 (activates), CTNNB1 (inhibits), UGR (activates)
   WNT4 with CTNNB1 inhibits WT1pKTS. UGR activates WT1pKTS. GATA4 activates WT1pKTS.
- WT1mKTS: level 1 if S_5 = 1 or S_15 = 1; otherwise 0
   inputs: GATA4 (activates), UGR (activates)
   GATA4 activates WT1mKTS. UGR activates WT1mKTS.
- FOXL2: level 1 if S_6 = 1 and S_12 = 1 and not (S_1 = 1 or S_16 = 1); otherwise 0
   inputs: WNT4 (activates), CTNNB1 (activates), SOX9 (inhibits), DMRT1 (inhibits)
   SOX9 inhibits FOXL2. DMRT1 inhibits FOXL2. WNT4 with CTNNB1 activates FOXL2.

This is Human Gonadal Sex Determination (SBML model, repository sybila/biodivine-boolean-models).

Publication: PMID 26573569

BACKGROUND: Gonadal sex determination (GSD) in humans is a complex biological process that takes place in early stages of embryonic development when the bipotential gonadal primordium (BGP) differentiates towards testes or ovaries. This decision is directed by one of two distinct pathways embedded in a GSD network activated in a population of coelomic epithelial cells, the Sertoli progenitor cells (SPC) and the granulosa progenitor cells (GPC). In males, the pathway is activated when the Sex-Determining Region Y (SRY) gene starts to be expressed, whereas in females the WNT4/ β-catenin pathway promotes the differentiation of the GPCs towards ovaries. The interactions and dynamics of the elements that constitute the GSD network are poorly understood, thus our group is interested in inferring the general architecture of this network as well as modeling the dynamic behavior of a set of genes associated to this process under wild-type and mutant conditions. METHODS: We reconstructed the regulatory network of GSD with a set of genes directly associated with the process of differentiation from SPC and GPC towards Sertoli and granulosa cells, respectively. These genes are experimentally well-characterized and the effects of their deficiency have been clinically reported. We modeled this GSD network as a synchronous Boolean network model (BNM) and characterized its attractors under wild-type and mutant conditions. RESULTS: Three attractors with a clear biological meaning were found; one of them corresponding to the currently known gene expression pattern of Sertoli cells, the second correlating to the granulosa cells and, the third resembling a disgenetic gonad. CONCLUSIONS: The BNM of GSD that we present summarizes the experimental data on the pathways for Sertoli and granulosa establishment and sheds light on the overall behavior of a population of cells that differentiate within the developing gonad. With this model we propose a set of regulatory interactions needed to activate either the SRY or the WNT4/ β-catenin pathway as well as their downstream targets, which are critical for further sex differentiation. In addition, we observed a pattern of altered regulatory interactions and their dynamics that lead to some disorders of sex development (DSD).